6'''-Deamino-6'''-dehydro-6'''-oxoneomycin C (cpd17710) in ModelSEED biochemistry

formula C23H48N5O14, charge 5; SMILES [NH3+]C[C@H]1O[C@H](O[C@H]2[C@H](O[C@@H]3O[C@H](CO)[C@@H](O[C@H]4O[C@H](C=O)[C@@H](O)[C@H](O)[C@H]4[NH3+])[C@H]3O)[C@@H](O)[C@H]([NH3+])C[C@@H]2[NH3+])[C@H]([NH3+])[C@@H](O)[C@@H]1O; InChIKey ISQZALIQHGXYSL-VZXHOKRSSA-S

Synonyms: (1R,2R,3S,4R,6S)-4,6-diammonio-2-{[3-O-(2-ammonio-2-deoxy-alpha-D-gluco-hexodialdo-1,5-pyranosyl)-beta-D-ribofuranosyl]oxy}-3-hydroxycyclohexyl 2,6-diammonio-2,6-dideoxy-alpha-D-glucopyranoside; 6'''-Deamino-6'''-oxoneomycin C; 6'''-Oxoneomycin C; 6'''-deamino-6'''-dehydro-6'''-oxoneomycin C(5+); 6'''-deamino-6'''-oxoneomycin C; 6'''-deamino-6'''-oxoneomycin C(5+); 6'''-oxoneomycin C

KEGG C17589; MetaCyc CPD-14167; ChEBI 65068

Formed in:
- O2 + H+ + 6'''-Deamino-6'''-hydroxyneomycin C => H2O2 + 6'''-Deamino-6'''-dehydro-6'''-oxoneomycin C (rxn15856, EC 1.1.3.-, 1.1.3.44)
- H2O [inside] + ATP [inside] + 6'''-Deamino-6'''-dehydro-6'''-oxoneomycin C [inside] => ADP [inside] + Phosphate [inside] + H+ [inside] + 6'''-Deamino-6'''-dehydro-6'''-oxoneomycin C [outside] (rxn18807, EC 3.6.3.44)
- 2-Oxoglutarate + Neomycin C <=> L-Glutamate + 6'''-Deamino-6'''-dehydro-6'''-oxoneomycin C (rxn23443, EC 2.6.1.-, 2.6.1.95)
Consumed in:
- L-Glutamine + 6'''-Deamino-6'''-dehydro-6'''-oxoneomycin C <=> 2-Oxoglutaramate + Neomycin C (rxn15857, EC 2.6.1.-)